MNXR186536: olefin beta-lactone synthetase

Reaction: diphosphate (MNXM11) + AMP (MNXM728294) + 3-decyl-4-undecyloxetan-2-one (MNXM818414) = ATP (MNXM3) + (2R,3S)-2-decyl-3-hydroxytetradecanoate (MNXM818408)
Mass and charge balanced.
Compounds:
- diphosphate (MNXM11; chebi:33019), HO7P2, charge -3, SMILES [H]OP(=O)([O-])OP(=O)([O-])[O-]
- AMP (MNXM728294; chebi:456215), C10H12N5O7P, charge -2, SMILES NC1=NC=NC2=C1N=CN2[C@@H]1O[C@H](COP(=O)([O-])[O-])[C@@H](O)[C@H]1O
- 3-decyl-4-undecyloxetan-2-one (MNXM818414; metacycM:CPD-19868), C24H46O2, charge 0, SMILES CCCCCCCCCCCC1OC(=O)C1CCCCCCCCCC
- ATP (MNXM3; chebi:30616), C10H12N5O13P3, charge -4, SMILES NC1=NC=NC2=C1N=CN2[C@@H]1O[C@H](COP(=O)([O-])OP(=O)([O-])OP(=O)([O-])[O-])[C@@H](O)[C@H]1O
- (2R,3S)-2-decyl-3-hydroxytetradecanoate (MNXM818408; metacycM:CPD-19858), C24H47O3, charge -1, SMILES CCCCCCCCCCC[C@H](O)[C@@H](CCCCCCCCCC)C(=O)[O-]
EC numbers: 6.1.3.1 (olefin beta-lactone synthetase)

The same reaction in each source database:
- MetaCyc RXN-18572: (2R,3S)-2-decyl-3-hydroxytetradecanoate + ATP => 3-decyl-4-undecyloxetan-2-one + AMP + diphosphate
- ModelSEED rxn45840: ATP + (2R,3S)-2-decyl-3-hydroxytetradecanoate = PPi + AMP + H+ + 3-decyl-4-undecyloxetan-2-one
